Caption: Insulin signalling pathway. Upon insulin stimulation, activation of insulin receptor and thus formation of many phosphotyrosine residues do occur. Binding of IRS proteins and their phosphorylation precedes recruitment of PI3K as well as subsequent PIP2 phosphorylation. Note that PIP3 can be converted to PIP2 through PTEN activity. PDK1 gets activated upon binding to PIP3, followed by the phosphorylation of PKC ζ/λ and AKT, which stimulate GLUT4 translocation towards cell membrane and therefore glucose influx. Phosphorylated AKT mediates the repression of glycogenolysis, lipolysis, proteolysis, and gluconeogenesis as well as the activation of lipogenesis, glycogenesis, protein synthesis, and cell survival. The stimulation of insulin receptor is also accompanied by binding of adaptor proteins, known as Shc. The subsequent binding of Grb2 and Sos proteins initiates the MAPK cascade pathway. The activation of AKT and MAPK cascade results in the promotion of cell growth.
Paper: Is p53 Involved in Tissue-Specific Insulin Resistance Formation?. Justyna Strycharz, et al. Oxid Med Cell Longev. 2017;2017:9270549. PMC5282448, F1
Pathway figure: Insulin signalling pathway
